SPTLC1 (serine palmitoyltransferase, long chain base subunit 1)
Signalling relations curated in SPIKE. Organism: Homo sapiens.

- Interacts with: SPTLC2 (IP) [PMID 16189514]; CFTR (Y2H) [PMID 17145710]; RGS20 (Y2H) [PMID 17145710, 17353931]; MAGED1 (Y2H) [PMID 17145710, 17353931]; RAB5IF (Y2H) [PMID 17145710, 17353931]